MNXR164246: deoxyribodipyrimidine photo-lyase

Reaction: adjacent thymidine-2'-deoxycytidine in DNA = hnu + CPD-20744
Not balanced or not checked.
Compounds:
- adjacent thymidine-2'-deoxycytidine in DNA (MNXM1100403; metacycM:CPD-20737), C19H23N5O17P3*2, charge -3, SMILES [*]OP(=O)([O-])OC[C@H]1O[C@@H](N2C=C(C)C(=O)NC2=O)C[C@@H]1OP(=O)([O-])OC[C@H]1O[C@@H](N2C=CC(N)=NC2=O)C[C@@H]1OP(=O)([O-])O[*]
- hnu (MNXM517; chebi:30212)
- CPD-20744 (MNXM743828; metacycM:CPD-20744), C19H23N5O17P3*2, charge -3, SMILES [*]OP(=O)([O-])OC[C@H]1O[C@@H]2C[C@@H]1OP(=O)([O-])OC[C@H]1O[C@H](C[C@@H]1OP(=O)([O-])O[*])N1C(=O)N=C(N)[C@@H]3[C@H]1[C@@H]1N2C(=O)NC(=O)[C@]31C
EC numbers: 4.1.99.3 (deoxyribodipyrimidine photo-lyase)

The same reaction in each source database:
- MetaCyc RXN-19247: CPD-20744 + hν => adjacent thymidine-2'-deoxycytidine in DNA
